MNXR117235: 3beta-hydroxyergosta-7,24(24(1))-dien-4alpha-carboxylate:NAD+ 3-oxidoreductase (decarboxylating)

Reaction: 4alpha-carboxy-ergosta-7,24(24(1))-dien-3beta-ol (MNXM10249) + NAD(+) (MNXM8) = NADH (MNXM10) + Episterone (MNXM11497) + CO2 (MNXM13)
Mass and charge balanced.
Compounds:
- 4alpha-carboxy-ergosta-7,24(24(1))-dien-3beta-ol (MNXM10249; chebi:142850), C29H45O3, charge -1, SMILES C=C(CC[C@@H](C)[C@H]1CC[C@H]2C3=CC[C@H]4[C@H](C(=O)[O-])[C@@H](O)CC[C@]4(C)[C@H]3CC[C@]12C)C(C)C
- NAD(+) (MNXM8; chebi:57540), C21H26N7O14P2, charge -1, SMILES NC(=O)C1=CC=C[N+]([C@@H]2O[C@H](COP(=O)([O-])OP(=O)([O-])OC[C@H]3O[C@@H](N4C=NC5=C4N=CN=C5N)[C@H](O)[C@@H]3O)[C@@H](O)[C@H]2O)=C1
- NADH (MNXM10; chebi:57945), C21H27N7O14P2, charge -2, SMILES NC(=O)C1=CN([C@@H]2O[C@H](COP(=O)([O-])OP(=O)([O-])OC[C@H]3O[C@@H](N4C=NC5=C4N=CN=C5N)[C@H](O)[C@@H]3O)[C@@H](O)[C@H]2O)C=CC1
- Episterone (MNXM11497; chebi:182761), C28H44O, charge 0, SMILES C=C(CC[C@@H](C)[C@H]1CC[C@H]2C3=CC[C@H]4CC(=O)CC[C@]4(C)[C@H]3CC[C@]12C)C(C)C
- CO2 (MNXM13; chebi:16526), CO2, charge 0, SMILES O=C=O
EC numbers: 1.1.1.-; 1.1.1.418 (plant 3beta-hydroxysteroid-4alpha-carboxylate 3-dehydrogenase (decarboxylating))

The same reaction in each source database:
- KEGG R12375 (3beta-hydroxyergosta-7,24(24(1))-dien-4alpha-carboxylate:NAD+ 3-oxidoreductase (decarboxylating)): 3beta-Hydroxyergosta-7,24(24(1))-dien-4alpha-carboxylate + NAD+ <=> Episterone + NADH + CO2 + H+
- MetaCyc RXN-11933: 4alpha-carboxy-ergosta-7,24(241)-dien-3beta-ol + NAD+ => episterone + NADH + CO2
- ModelSEED rxn22244 (RXN-11933.c): NAD + 4alpha-carboxy-ergosta-7,24(241)-dien-3beta-ol = NADH + CO2 + episterone
